# MDM4
Type: protein
Organism: Homo sapiens
Identifier: O15151
Protein name: Protein Mdm4

Curated causal relations that act on it:
- PPM1D (Protein phosphatase 1D) stabilizes MDM4 by dephosphorylation at Ser403 (DLAHSSEsQETISSM).
  Evidence (PMID 33309518): PPM1D also inhibits p53 activity by dephosphorylating Ser395 and stabilizing MDM2 and by dephosphorylating Ser403 on MDMX
  Evidence (PMID 19808970; Homo sapiens): Here, we present evidence that Wip1 specifically dephosphorylates MdmX at Ser403 and indirectly suppresses phosphorylation of MdmX at Ser342 and Ser376. Thus, Wip1 may need to be inhibited in the early stage of DNA damage response to facilitate rapid MdmX degradation.
- USP7 (Ubiquitin C-terminal hydrolase 7) up-regulates MDM4 by deubiquitination.
  Evidence (PMID 16082221; Homo sapiens): Subsequently, hausp was shown to deubiquitinate mdm2 and mdmx, thereby stabilizing these proteins.
- AKT (protein family: AKT1, AKT2, AKT3) up-regulates the activity of MDM4 by phosphorylation at Ser367 (PDCRRTIsAPVVRPK).
  Evidence (PMID 18356162; Homo sapiens): We demonstrate that the serine/threonine kinase akt mediates phosphorylation of mdmx at ser367. This phosphorylation leads to stabilization of mdmx and consequent stabilization of mdm2.
- AKT1 (RAC-alpha serine/threonine-protein kinase) stabilizes MDM4 by phosphorylation at Ser367 (PDCRRTIsAPVVRPK).
  Evidence (PMID 18356162; Homo sapiens): We demonstrate that the serine/threonine kinase akt mediates phosphorylation of mdmx at ser367. This phosphorylation leads to stabilization of mdmx and consequent stabilization of mdm2.
- CSNK1A1 (Casein kinase I isoform alpha) up-regulates MDM4 by phosphorylation at Ser289 (DDLEDSKsLSDDTDV).
  Evidence (PMID 23028042; Homo sapiens): Previous studies showed that casein kinase 1? (ck1?) Stably associates with mdmx, stimulates mdmx-p53 binding, and cooperates with mdmx to inactivate p53ck1? Binding to the mdmx central domain and phosphorylation of s289 disrupts the intramolecular interaction, allowing the n terminus to bind p53 with increased affinity. After dna damage, the mdmx-ck1? Complex is disrupted by chk2-mediated phosphorylation of mdmx at s367, leading to reduced mdmx-p53 binding.
- PELI1 (E3 ubiquitin-protein ligase pellino homolog 1) up-regulates the activity of MDM4 by ubiquitination.
  Evidence (PMID 29523541; Homo sapiens): We found that Peli1 induces Mdmx ubiquitination without promoting its degradation, which leads to the cytoplasmic localization of Mdmx and subsequent activation of p53 function.
- Ub:E2 (complex: E2 conjugating enzyme, Ubiquitin) up-regulates the activity of MDM4 by ubiquitination.
  Evidence (PMID 34199813; Homo sapiens): The ubiquitination process is mediated sequentially by three classes of enzymes consisting of a Ub-activating enzyme E1, a Ub-conjugating enzyme E2, and a Ub ligase E3. Ub is first activated by E1 in an adenosine 5′-triphosphate (ATP)-dependent manner t
- 58131-57-0 (chemical) down-regulates MDM4 by chemical inhibition.
  Evidence (Other; Homo sapiens; Selleck)
- 58131-57-0 (chemical) down-regulates the activity of MDM4 by chemical inhibition.
  Evidence (PMID 21075910; in vitro): Here we report the identification of a benzofuroxan derivative [7-(4-methylpiperazin-1-yl)-4-nitro-1-oxido-2,1,3-benzoxadiazol-1-ium, NSC207895] that could inhibit MDMX expression in cancer cells through a reporter-based drug screening.
- ATM (Serine-protein kinase ATM) destabilizes MDM4 by phosphorylation at Ser367 (PDCRRTIsAPVVRPK).
  Evidence (PMID 16943424; Homo sapiens): Recently we showed that atm- and hdm2-dependent ubiquitination and subsequent degradation of hdmx following dsb induction are mediated by phosphorylation of hdmx on s403, s367, and s342, with s403 being targeted directly by atm.
- ATM (Serine-protein kinase ATM) down-regulates MDM4 by phosphorylation at Ser403 (DLAHSSEsQETISSM), Ser342 (SKLTHSLsTSDITAI).
  Evidence (PMID 16943424; Homo sapiens): Recently we showed that atm- and hdm2-dependent ubiquitination and subsequent degradation of hdmx following dsb induction are mediated by phosphorylation of hdmx on s403, s367, and s342, with s403 being targeted directly by atm.
  Evidence (PMID 16082221; Homo sapiens): Atm directly and indirectly induces mdm2 and mdmx phosphorylation, resulting in decreased activity and stability of these proteins. We recently provided a mechanism for the reduced stability of mdm2 and mdmx by showing that atm-dependent phosphorylation lowers their affinity for the deubiquitinating enzyme hausp.
- CDK1 (Cyclin-dependent kinase 1) down-regulates MDM4 by phosphorylation at Ser96 (SFSVKDPsPLYDMLR).
  Evidence (PMID 15735705; Homo sapiens): Cdc2p34 phosphorylates mdmx on ser 96 in vitro. Mutation within this site (mdmx(s96a)) impairs, whereas phosphomimic substitution (mdmx(s96d)) increases the cytoplasmic localization of mdmx, suggesting that cdk2/cdc2p34 phosphorylation is required for export of mdmx from the nucleus
- CHEK1 (Serine/threonine-protein kinase Chk1) destabilizes MDM4 by phosphorylation at Ser367 (PDCRRTIsAPVVRPK).
  Evidence (PMID 18356162; Homo sapiens): The chk1 and chk2 kinases have also been shown to phosphorylate ser367, leading to 14-3-3 binding (34_36, 38, 44). In both cases, the outcome differed: in chk1-mediated phosphorylation, mdmx was translocated to the cytoplasm;in chk2-mediated phosphorylation, mdmx was degraded (34_36, 38, 44). It is possible that the damage response is mediated through additional phosphorylation sites other than ser367 and that, depending on the type of damage, certain sites will be modified, leading to different outcomes.
- CHEK1 (Serine/threonine-protein kinase Chk1) down-regulates the activity of MDM4 by phosphorylation at Ser342 (SKLTHSLsTSDITAI).
  Evidence (PMID 16163388; Homo sapiens, SAOS-2 cell): MDMX is a direct substrate for Chk1 and Chk2 in vitro. Phosphorylation of MDMX leads to increased binding to MDM2 and more efficient ubiquitination, providing an explanation for the enhanced degradation of MDMX after DNA damage.   Western blot showed that Chk1 modified S342 and S367, but with strong preference for S342.
- CHEK2 (Serine/threonine-protein kinase Chk2) down-regulates MDM4 by phosphorylation at Ser342 (SKLTHSLsTSDITAI).
  Evidence (PMID 16163388; Homo sapiens): Phosphorylation of s342 and s367 in vivo require the chk2 kinase. Chk2 also stimulates mdmx ubiquitination and degradation by mdm2
- CHEK2 (Serine/threonine-protein kinase Chk2) destabilizes MDM4 by phosphorylation at Ser367 (PDCRRTIsAPVVRPK).
  Evidence (PMID 18356162; Homo sapiens): The chk1 and chk2 kinases have also been shown to phosphorylate ser367, leading to 14-3-3 binding (34_36, 38, 44). In both cases, the outcome differed: in chk1-mediated phosphorylation, mdmx was translocated to the cytoplasm;in chk2-mediated phosphorylation, mdmx was degraded (34_36, 38, 44). It is possible that the damage response is mediated through additional phosphorylation sites other than ser367 and that, depending on the type of damage, certain sites will be modified, leading to different outcomes.
- MDM2 (E3 ubiquitin-protein ligase Mdm2) down-regulates MDM4 by ubiquitination.
  Evidence (PMID 16511560; Homo sapiens): The mdm2 homolog mdmx is an important regulator of p53 during mouse embryonic development. Dna damage promotes mdmx phosphorylation, nuclear translocation, and degradation by mdm2.
- MDM4 (Protein Mdm4) destabilizes MDM4 by ubiquitination.
  Evidence (PMID 12393902; in vitro): Here we demonstrate that MdmX acts as a ubiquitin ligase in vitro, being capable of autoubiquitination, as well as mediating the ubiquitination of p53.